Organism: Homo sapiens
Source: miRTarBase
Content: experimentally tested microRNA to target interactions; genes are those of the organism named

Weak evidence from HITS-CLIP, PMID 19536157 (4):
- C3orf18 (chromosome 3 open reading frame 18)
- FKTN (fukutin)
- MED8 (mediator complex subunit 8)
- MOGAT1 (monoacylglycerol O-acyltransferase 1)

Weak evidence from HITS-CLIP, PMID 23313552 (2):
CPEB4, RABGEF1

Weak evidence from HITS-CLIP, PMID 23824327 (8):
FBXL4, KAT6B, MAPKAPK5, MYO5A, PITPNB, PLD6, RAB13, ZNF106

Weak evidence from HITS-CLIP, PMID 27418678 (2):
CNTF, NFIC

Weak evidence from PAR-CLIP, PMID 20371350 (10):
- RMI2 (RecQ mediated genome instability 2)
- SCN2B (sodium voltage-gated channel beta subunit 2)
- CYP7B1 (cytochrome P450 family 7 subfamily B member 1)
- FEN1 (flap structure-specific endonuclease 1)
- SYT9 (synaptotagmin 9)
- RBM23 (RNA binding motif protein 23)
- E2F3 (E2F transcription factor 3)
- DCAF7 (DDB1 and CUL4 associated factor 7)
- SOX4 (SRY-box transcription factor 4)
- ZNF322P1 (zinc finger protein 322 pseudogene 1)

Weak evidence from PAR-CLIP, PMID 21572407 (14):
- SIPA1L2 (signal induced proliferation associated 1 like 2)
- FOXO3 (forkhead box O3)
- ENPP4 (ectonucleotide pyrophosphatase/phosphodiesterase 4)
- CTSE (cathepsin E)
- TXLNA (taxilin alpha)
- PKN2 (protein kinase N2)
- GLCE (glucuronic acid epimerase)
- DCTPP1 (dCTP pyrophosphatase 1)
- FICD (FIC domain protein adenylyltransferase)
- LIN28B (lin-28 RNA binding posttranscriptional regulator B)
- ZDHHC16 (zDHHC palmitoyltransferase 16)
- FANCM (FA complementation group M)
- ARL8A (ARF like GTPase 8A)
- ZNF460 (zinc finger protein 460)

Weak evidence from PAR-CLIP, PMID 22012620 (10):
- ADARB2 (adenosine deaminase RNA specific B2 (inactive))
- BTBD1 (BTB domain containing 1)
- FOXH1 (forkhead box H1)
- PDIK1L (PDLIM1 interacting kinase 1 like)
- PEX13 (peroxisomal biogenesis factor 13)
- PIWIL2 (piwi like RNA-mediated gene silencing 2)
- PLEKHB2 (pleckstrin homology domain containing B2)
- RAB32 (RAB32, member RAS oncogene family)
- RAG1 (recombination activating 1)
- TBCEL (tubulin folding cofactor E like)

Weak evidence from PAR-CLIP, PMID 22100165 (8):
EHD3 GPR107 KLF7 NDOR1 PGGT1B PLCG1 ZNF264 ZNHIT3

Weak evidence from PAR-CLIP, PMID 23446348 (13):
- BTBD19 (BTB domain containing 19)
- CCND2 (cyclin D2)
- CERT1 (ceramide transporter 1)
- DNAJC8 (DnaJ heat shock protein family (Hsp40) member C8)
- EBNA1BP2 (EBNA1 binding protein 2)
- H2AC14 (H2A clustered histone 14)
- HNRNPA0 (heterogeneous nuclear ribonucleoprotein A0)
- IFNGR1 (interferon gamma receptor 1)
- PHIP (PHIP subunit of CUL4-Ring ligase complex)
- PPIG (peptidylprolyl isomerase G)
- RPP14 (ribonuclease P/MRP subunit p14)
- TMEM41B (transmembrane protein 41B)
- UBE2D3 (ubiquitin conjugating enzyme E2 D3)

Weak evidence from PAR-CLIP, PMID 23592263 (50):
RNF144B, PHF12, GRK2, PTMA, DIRAS1, CHSY1, GPR156, PTPRF, NRXN3, LRP10, MAZ, TNFRSF10B, ATXN1L, TP53, RSRC2, HAAO, CCNY, CLN8, EIF1AX, RUSF1, FDX1, RXRB, CCNF, AK2, PIK3C2B,
EFNA3, MSN, ZNF467, ADPRHL1, DYNLL1, MTMR12, PLXND1, TNFRSF10D, GNB1, NUP155, PHF13, FXR1, RAD23B, CWC25, GBA1, RPS6KA4, VPS39, UBTF, DTX3L, LRIG2, TAOK1, ALKBH5, ZNF426, KLK10, DDN

Weak evidence from PAR-CLIP, PMID 24398324 (5):
- CAMSAP2 (calmodulin regulated spectrin associated protein family member 2)
- MAPK1 (mitogen-activated protein kinase 1)
- SMAD7 (SMAD family member 7)
- SMCR8 (SMCR8-C9orf72 complex subunit)
- ZCCHC3 (zinc finger CCHC-type containing 3)

Weak evidence from PAR-CLIP, PMID 26701625 (16):
DBNDD1 TMEM214 E2F4 DMTN BCL9L CPSF7 SOWAHC LARP1 PHC2 ADGRL1 RAB5C SLC25A23 LMNB2 MCU CDS2 LILRA2

Weak evidence from PAR-CLIP, PMID 27292025 (10):
- LDLR (low density lipoprotein receptor)
- ZMIZ1 (zinc finger MIZ-type containing 1)
- TMEM44 (transmembrane protein 44)
- HCFC1 (host cell factor C1)
- PCGF3 (polycomb group ring finger 3)
- NF2 (NF2, moesin-ezrin-radixin like (MERLIN) tumor suppressor)
- SACK1F (scaffolding CK1 anchoring protein F)
- SMU1 (SMU1 DNA replication regulator and spliceosomal factor)
- ZBTB34 (zinc finger and BTB domain containing 34)
- SLC12A7 (solute carrier family 12 member 7)

microRNA: hsa-miR-4795-5p
